MNXR166895: reaction in the MetaNetX namespace

Reaction: 2 Fe(II)-[cytochrome b5] + N-hexacosanoylsphinganine + O2 = 2 Fe(III)-[cytochrome b5] + N-hexacosanoyl-(4R)-hydroxysphinganine + H2O
Not balanced or not checked.
Compounds:
- Fe(II)-[cytochrome b5] (MNXM1090125; rheaG:10438)
- N-hexacosanoylsphinganine (MNXM63798; chebi:52962), C44H89NO3, charge 0, SMILES CCCCCCCCCCCCCCCCCCCCCCCCCC(=O)N[C@@H](CO)[C@H](O)CCCCCCCCCCCCCCC
- O2 (MNXM735438; chebi:15379), O2, charge 0, SMILES O=O
- Fe(III)-[cytochrome b5] (MNXM1090126; rheaG:10439)
- N-hexacosanoyl-(4R)-hydroxysphinganine (MNXM63797; chebi:52980), C44H89NO4, charge 0, SMILES CCCCCCCCCCCCCCCCCCCCCCCCCC(=O)N[C@@H](CO)[C@H](O)[C@H](O)CCCCCCCCCCCCCC
- H2O (WATER; mnx:WATER), H2O, charge 0, SMILES [H]O[H]

The same reaction in each source database:
- Rhea 33599: N-hexacosanoylsphinganine + 2 Fe(II)-[cytochrome b5] + O2 + 2 H(+) = N-hexacosanoyl-(4R)-hydroxysphinganine + 2 Fe(III)-[cytochrome b5] + H2O
